Coenzyme F420 biosynthesis in Mycobacterium tuberculosis (strain ATCC 25618 / H37Rv)

Class: Cofactor biosynthesis

Member: Phosphoenolpyruvate transferase, gene fbiA (Rv3261), UniProt P9WP81, EC 2.7.8.28
  enolpyruvoyl-2-diphospho-5'-guanosine + 7,8-didemethyl-8-hydroxy-5-deazariboflavin = dehydro coenzyme F420-0 + GMP + H(+) [RHEA:27510] PMID:30952857
  Cofactors: Mg(2+)
  Evidence for the pathway: by sequence model
Member: Bifunctional F420 biosynthesis protein FbiB, gene fbiB (Rv3262), UniProt P9WP79, EC 6.3.2.31, 6.3.2.34, 1.3.8.17
  oxidized coenzyme F420-0 + GTP + L-glutamate = oxidized coenzyme F420-1 + GDP + phosphate + H(+) [RHEA:30555] PMID:26861878
  oxidized coenzyme F420-1 + GTP + L-glutamate = oxidized coenzyme F420-2 + GDP + phosphate + H(+) [RHEA:30523] PMID:26861878
  oxidized coenzyme F420-(gamma-L-Glu)(n) + GTP + L-glutamate = oxidized coenzyme F420-(gamma-L-Glu)(n+1) + GDP + phosphate + H(+) [RHEA:51236] PMID:26861878
  oxidized coenzyme F420-0 + FMN + H(+) = dehydro coenzyme F420-0 + FMNH2 [RHEA:60360] PMID:30952857
  Cofactors: Mg(2+), Mn(2+), K(+)
  Function: Bifunctional enzyme that catalyzes the GTP-dependent successive addition of multiple gamma-linked L-glutamates to the L-lactyl phosphodiester of 7,8-didemethyl-8-hydroxy-5-deazariboflavin (F420-0) to form polyglutamated F420 derivatives, and the FMNH2-dependent reduction of dehydro-F420-0 to form F420-0.
  Evidence for the pathway: by sequence model
Member: Phosphoenolpyruvate guanylyltransferase, gene fbiD (Rv2983), UniProt P9WP83, EC 2.7.7.105
  phosphoenolpyruvate + GTP + H(+) = enolpyruvoyl-2-diphospho-5'-guanosine + diphosphate [RHEA:30519] PMID:30952857
  Function: Guanylyltransferase that catalyzes the activation of phosphoenolpyruvate (PEP) as enolpyruvoyl-2-diphospho-5'-guanosine, via the condensation of PEP with GTP. It is involved in the biosynthesis of coenzyme F420, a hydride carrier cofactor.
  Evidence for the pathway: by sequence model
